Organism: Mus musculus
Assembly: Heterotrimer

Components:
Smad4 (SMAD family member 4, UniProt P97471), 1 copy
Smad2 (SMAD family member 2, UniProt Q62432), 2 copies

Evidence: physical interaction evidence used in manual assertion (ECO:0000353); intact:EBI-6910742
References: PMID 16322555

Complex: SMAD2-SMAD4 complex
Complex Portal accession: CPX-3251
Also called: SMAD2/SMAD4 transcription factor complex

A transcription factor complex which binds to the promoters of target genes and recruits co-activators and histone acetyltransferases, such as p300, CBP and P300/CBP-associated factor, facilitating transcription. In response to TGF-beta/activin-family protein binding, TGF-beta type II receptors phosphorylate TGF-beta type I receptors (ALK4, 5 and 7) which in turn phosphorylates Smad2 on two Ser-465 and Ser-467. This enables binding to Smad4 to form heteromeric Smad complexes that enter the nucleus to initiate gene transcription. Because of their relatively low DNA-binding affinity, Smad complexes interact with a wide variety of DNA-binding proteins. Crosstalk with other signalling pathways and interaction with other DNA-binding cofactors define the specific binding patterns of Smads; in addition, interaction with coactivators/corepressors modulates their transcriptional activity.

Properties: Preferential formation of the regulatory R-Smad/SMAD4 heterotrimer over the R-Smad homotrimer is largely enthalpy driven, contributed by the unique presence of strong electrostatic interactions within the heterotrimeric interfaces. These electrostatic interactions exist only in the heterotrimer due to specific charged residues in the SMAD4 subunit, Asp-493 and Arg-378, mediating complementary electrostatic interactions with the neighbouring R-Smad subunits.

Gene Ontology: transcription, DNA-templated (GO:0006351); transforming growth factor beta receptor signaling pathway (GO:0007179); sequence-specific DNA binding transcription factor activity (GO:0003700); double-stranded DNA binding (GO:0003690); heteromeric SMAD protein complex (GO:0071144); activin receptor signaling pathway (GO:0032924)